Pathway: glycosylphosphatidylinositol-anchor biosynthesis
Organism: Drosophila pseudoobscura pseudoobscura (Fruit fly)

Class: Glycolipid biosynthesis

Member: GPI mannosyltransferase 2, gene GA19757, UniProt Q290J8, EC 2.4.1.-
  Location: Endoplasmic reticulum membrane; Multi-pass membrane protein
  Function: Mannosyltransferase involved in glycosylphosphatidylinositol-anchor biosynthesis. Transfers the second mannose to the glycosylphosphatidylinositol during GPI precursor assembly. Required for the GPI-mediated endoplasmic reticulum exit and proper targeting to the cell surface of chp. Required for GPI-mediated membrane attachment of chp, qsm and Cont. Essential for microvillar stability in the rhabdomere (By similarity).
